Causal activity model. Organism: not stated.

1. DNA-binding transcription activator activity, RNA polymerase II-specific, enabled by protein
   occurs in: chromatin
   part of: positive regulation of transcription by RNA polymerase II

Model: Transcription regulation of a promoter - Model 1 (template) GREEKC
General: Model state is Internal Test because this represents a standard annotation.
General: Published in https://pubmed.ncbi.nlm.nih.gov/34710644 , model 1 for transcription activator (see Evaluation Section). Note that the GO-CAM guidelines have changed since publication of the paper, and 'has part' DNA binding is not captured in the new guidelines; it is considered to be an implicit part of GO:0001228, and does not need to be captured as a separate MF.